Pathway figure: Top five clusters of highly interconnected lactylated PPI networks
Paper: Porphyromonas gingivalis infection induces lysine lactylation reprogramming in human umbilical vein endothelial cells. Qinrui Wu, et al. Front Cell Infect Microbiol. 2026 Jan 30;16(NA). PMC12901344, F5
Candidate Homo sapiens genes, from OCR of the figure and alias matching: RPLP2, RPL37A, MED1, PRPF3, NELFE, CDC73, SNU13, SF3A3, RPL27A, RPS29, SF3A1, CCNT1, RPL10A, RPS6, SRP14, RPL5, RPS25, EPRS1, SEC61A1, RPL11, RPS3, RPS27A, RPL7, RTF1, ELOA, LEO1, ELL, RPS3A, MFAP1, RPS11, EEF1D, SNW1, RPL6, RPS9, RPL14, EIF5B, ELOB, RPS18, WBP4, PAF1, RPL21, SYNCRIP, RPSA, RPS16, RPS20, EIF5A, RPL7A, RPL30, FAU, EIF2S3, EIF4A1, RPL13A, SFPQ, HNRNPL, DHX9, FUS, HNRNPC, HNRNPU, STIP1, EGFR, GAPDH, TALDO1, PGK1, HSP90AA1, LDHA, ALDOA, TKT, NOP14, PKM, DNTTIP2, RBMX, CCT8, KHDRBS1, PTGES3, RSL1D1, ILF3, CCT3, NPM1, UTP20, TUBB, DHX37, DNAJC9, CCT5, TSR1, CCT4, TARS1, VARS1, GARS1, YARS1, HARS1, AARS1, CCT2, EXOSC10, BMS1

Caption: The top five clusters of highly interconnected lactylated PPI networks. (A) Cluster 1, enriched in ribosome pathway. MCODE score = 34.649, nodes = 38, edges = 641. (B) Cluster 2, enriched in spliceosome and proteins involved in mRNA surveillance pathways. MCODE score = 10.182, nodes = 23, edges = 112. (C) Cluster 3, enriched in spliceosome, metabolic processes, lipid metabolism and atherosclerosis-related pathways. MCODE score = 9.610, nodes = 42, edges = 197. (D) Cluster 4, enriched in rRNA processing. MCODE score = 6.571, nodes = 8, edges = 23. (E) Cluster 5, enriched in aminoacyl-tRNA biosynthesis. MCODE score = 6, nodes = 6, edges = 15. Nodes represent modified proteins. Node size and gene symbol size reflects interaction degree, RPS27A emerged as the hub molecule with 67 interactions
